MNXR186958: reaction in the MetaNetX namespace

Reaction: Salicyl-PchE + CPD-12087 = a [PchE non-ribosomal peptide synthase]
Not balanced or not checked.

The same reaction in each source database:
- ModelSEED rxn46592: CPD-12087 + Salicyl-PchE = H+ + PchE
